00660 - C5-Branched dibasic acid metabolism in Parageobacillus thermoglucosidasius
Subsystem of Parageobacillus thermoglucosidasius NCIMB 11955 genome-scale model (BioModels BIOMD0000001084), a genome-scale metabolic model of Parageobacillus thermoglucosidasius. It holds 6 reactions and 8 genes.

1. pyruvate:pyruvate acetaldehydetransferase (decarboxylating), EC 2.2.1.6
   2 Pyruvate + H+ -> (S)-2-Acetolactate + CO2  (cytosol)
   Genes: RTMO02716 or RTMO00549 or RTMO02719

2. Succinate:CoA ligase (ADP-forming), EC 6.2.1.5
   CoA + ATP + Succinate <-> Succinyl-CoA + ADP + Orthophosphate  (cytosol)
   Genes: RTMO04156 or RTMO04574

3. (2R,3S)-3-isopropylmalate:NAD+ oxidoreductase, EC 1.1.1.85
   NAD+ + (2R,3S)-3-Isopropylmalate -> NADH + H+ + (2S)-2-Isopropyl-3-oxosuccinate  (cytosol)
   Genes: RTMO02723

4. 3-isopropylmalate dehydrogenase, EC 1.1.1.85
   H+ + (2S)-2-Isopropyl-3-oxosuccinate -> CO2 + 4-Methyl-2-oxopentanoate  (cytosol)
   Genes: RTMO05953

5. pyruvate:2-oxobutanoate acetaldehydetransferase (decarboxylating), EC 2.2.1.6
   Pyruvate + 2 H+ + 2-Oxobutanoate -> (S)-2-Aceto-2-hydroxybutanoate + CO2  (cytosol)
   Genes: RTMO00549 or RTMO02719 or RTMO02716

6. 2-oxobutanoate:oxygen 2-oxidoreductase (phosphorylating), EC 1.2.3.-
   Oxygen + 2 H+ + Orthophosphate + 2-Oxobutanoate -> CO2 + H2O2 + Propanoyl phosphate  (cytosol)
   Genes: RTMO05978